A drug

Properties
* Formula: C16H42N4O2. 4Cl
* Exact mass: 462.2062
* Mol weight: 464.34

Efficacy
* Antineoplastic

The drug described above: Ivospemin hydrochloride (USAN)
KEGG drug D12415

Comment
* Treatment of pancreatic cancer
* Chemical structure group: DG03237

Cross-references
* CAS: 259657-09-5
* PubChem: 497620828
